Rho guanine nucleotide exchange factor 1 (gene ARHGEF1, UniProt Q92888, HMDBP01669, locus 19q13.13); also called 115 kDa guanine nucleotide exchange factor, Sub1.5, p115-RhoGEF, p115RhoGEF

Organism: Homo sapiens
Type: enzyme
Location: Cytoplasm; Membrane
General function: Involved in GTPase activator activity
Specific function: Seems to play a role in the regulation of RhoA GTPase by guanine nucleotide-binding alpha-12 (GNA12) and alpha-13 (GNA13) subunits. Acts as GTPase-activating protein (GAP) for GNA12 and GNA13, and as guanine nucleotide exchange factor (GEF) for RhoA GTPase. Activated G alpha 13/GNA13 stimulates the RhoGEF activity through interaction with the RGS-like domain. This GEF activity is inhibited by binding to activated GNA12
Domains: RGS-like (PF09128), RhoGEF (PF00621)

Associated metabolites
Guanosine triphosphate; Guanosine diphosphate; Guanosine monophosphate

Gene Ontology
Component: intracellular part; intracellular; cytoplasm; cell part
Function: enzyme regulator activity; nucleoside-triphosphatase regulator activity; gtpase regulator activity; small gtpase regulator activity; rho guanyl-nucleotide exchange factor activity; ras guanyl-nucleotide exchange factor activity
Process: regulation of rho protein signal transduction; regulation of ras protein signal transduction; regulation of small gtpase mediated signal transduction; regulation of signal transduction; regulation of cell communication; regulation of cellular process; regulation of biological process; biological regulation

References
PMID 15489334, PMID 18669648, PMID 19690332, PMID 16959974, PMID 8810315, PMID 9135076, PMID 9641915, PMID 9641916, PMID 10747909, PMID 12270917, PMID 12754211, PMID 11524686